# Buthiazide (USAN)
KEGG drug D03189
Also called: Butizide (INN)

[Properties]
* Formula: C11H16ClN3O4S2
* Exact mass: 353.0271
* Mol weight: 353.85

[Efficacy]
* Antihypertensive, Diuretic

[Class]
* Cardiovascular agent
* DG03231  Antihypertensive
* DG01749  Thiazide diuretic
* DG01690  Sulfonamide diuretic
* DG01749  Thiazide diuretic

[Classification]
* Drug groups > Cardiovascular agent > DG03231  Antihypertensive > DG01749  Thiazide diuretic
* Drug groups > Cardiovascular agent > DG01690  Sulfonamide diuretic > DG01749  Thiazide diuretic

[Comment]
* Thiazides

[Cross-references]
* CAS: 2043-38-1
* PubChem: 17397343
* LigandBox: D03189
* NIKKAJI: J7.860C
